One subsystem of iECS88_1305, a genome-scale metabolic model of Escherichia coli S88: 41 reactions and 39 genes.

reaction | equation | compartment | EC | gene rule | PMID
Adenosylmethionine decarboxylase | S-Adenosyl-L-methionine + H+ → S-Adenosylmethioninamine + CO2 | cytosol | 4.1.1.50 | speD [ECS88_0129] | -
Aminopropylcadaverine synthase | 1,5-Diaminopentane + S-Adenosylmethioninamine → 5-Methylthioadenosine + H+ + N-3-aminopropyl-1,5-diaminopentane | cytosol | 2.5.1.16 | speE [ECS88_0130] | -
Methylthioadenosine nucleosidase | 5-Methylthioadenosine + H2O → 5-Methylthio-D-ribose + Adenine | cytosol | 3.2.2.9, 3.2.2.16 | pfs [ECS88_0170] | -
Spermidine synthase | S-Adenosylmethioninamine + Putrescine → 5-Methylthioadenosine + H+ + Spermidine | cytosol | 2.5.1.16 | speE [ECS88_0130] | -
Glutathionylspermidine synthetase | ATP + Reduced glutathione + Spermidine → ADP + Glutathionylspermidine + H+ + Phosphate | cytosol | 6.3.1.8, 6.3.1.9 | gss [ECS88_3370] | -
Glutathionylspermidine amidase | Glutathionylspermidine + H2O → Reduced glutathione + Spermidine | cytosol | 3.5.1.-, 3.5.1.78 | gss [ECS88_3370] | -
Spermidine acetyltransferase | Acetyl-CoA + Spermidine → N1-Acetylspermidine + CoA + H+ | cytosol | 2.3.1.57 | speG [ECS88_1629] | -
Spermidine acetyltransferase (N8) | Acetyl-CoA + Spermidine → CoA + H+ + N8-Acetylspermidine | cytosol | 2.6.1.29, 2.3.1.57 | speG [ECS88_1629] | -
Acetylornithine deacetylase | N2-Acetyl-L-ornithine + H2O → Acetate + Ornithine | cytosol | 3.5.1.16, 3.5.1.14 | argE [ECS88_4412] | -
Ornithine Decarboxylase | H+ + Ornithine → CO2 + Putrescine | cytosol | 4.1.1.17 | speC [ECS88_3248] | -
Putrescine Transaminase | 2-Oxoglutarate + Putrescine → 4-Aminobutanal + L-Glutamate | cytosol | 2.6.1.29, 2.6.1.82 | ygjG [ECS88_3470] | -
Aminobutyraldehyde dehydrogenase | 4-Aminobutanal + H2O + NAD+ → 4-Aminobutanoate + 2 H+ + NADH | cytosol | 1.2.1.19, 1.2.1.3, 1.2.1.- | ydcW [ECS88_1538] | -
4-aminobutyrate transaminase | 4-Aminobutanoate + 2-Oxoglutarate → L-Glutamate + Succinic semialdehyde | cytosol | 2.6.1.19 | gabT [ECS88_2926] | -
Acetylornithine transaminase | N2-Acetyl-L-ornithine + 2-Oxoglutarate ⇌ N-Acetyl-L-glutamate 5-semialdehyde + L-Glutamate | cytosol | 2.6.1.11 | astC [ECS88_1800] or argD [ECS88_3750] | -
N-acetyl-g-glutamyl-phosphate reductase | N-Acetyl-L-glutamate 5-semialdehyde + NADP+ + Phosphate ⇌ N-Acetyl-L-glutamyl 5-phosphate + H+ + NADPH | cytosol | 1.2.1.38 | argC [ECS88_4413] | -
N-acetylornithine deacetylase | N-Acetyl-L-glutamate 5-semialdehyde + H2O → Acetate + L-Glutamate 5-semialdehyde | cytosol | - | argE [ECS88_4412] | -
L-glutamate 5-semialdehyde dehydratase (spontaneous) | L-Glutamate 5-semialdehyde → 1-Pyrroline-5-carboxylate + H2O + H+ | cytosol | - | none (spontaneous) | -
1-pyrroline-5-carboxylate dehydrogenase | 1-Pyrroline-5-carboxylate + 2 H2O + NAD+ → L-Glutamate + H+ + NADH | cytosol | 1.5.1.12, 1.2.1.88 | putA [ECS88_1030] | -
N-acetylglutamate synthase | Acetyl-CoA + L-Glutamate → N-Acetyl-L-glutamate + CoA + H+ | cytosol | 2.3.1.1 | argA [ECS88_3113] | -
Acetylglutamate kinase | N-Acetyl-L-glutamate + ATP → N-Acetyl-L-glutamyl 5-phosphate + ADP | cytosol | 2.7.2.8 | argB [ECS88_4414] | -
Glutamate 5-kinase | ATP + L-Glutamate → ADP + L-Glutamate 5-phosphate | cytosol | 2.7.2.11 | proB [ECS88_0277] | -
Glutamate-5-semialdehyde dehydrogenase | L-Glutamate 5-phosphate + H+ + NADPH → L-Glutamate 5-semialdehyde + NADP+ + Phosphate | cytosol | 1.2.1.41 | proA [ECS88_0278] | -
2-keto-4-methylthiobutyrate transamination | 2-keto-4-methylthiobutyrate + L-Glutamate → 2-Oxoglutarate + L-Methionine | cytosol | 2.6.1.57, 2.6.1.5 | tyrB [ECS88_4533] | -
Succinylornithine transaminase | 2-Oxoglutarate + N2-Succinyl-L-ornithine → L-Glutamate + N2-Succinyl-L-glutamate 5-semialdehyde | cytosol | 2.6.1.81 | astC [ECS88_1800] | -
Succinylglutamic semialdehyde dehydrogenase | H2O + NAD+ + N2-Succinyl-L-glutamate 5-semialdehyde → 2 H+ + NADH + N2-Succinyl-L-glutamate | cytosol | 1.2.1.71 | astD [ECS88_1798] | -
Succinylglutamate desuccinylase | H2O + N2-Succinyl-L-glutamate → L-Glutamate + Succinate | cytosol | 3.5.1.96 | astE [ECS88_1796] | -
Pyrroline-5-carboxylate reductase | 1-Pyrroline-5-carboxylate + 2 H+ + NADPH → NADP+ + L-Proline | cytosol | 1.5.1.2 | proC [ECS88_0381] | -
Proline dehydrogenase | FAD + L-Proline → 1-Pyrroline-5-carboxylate + FADH2 + H+ | cytosol | 1.5.-.-, 1.5.99.8 | putA [ECS88_1030] | -
Gamma-hydroxybutyrate dehydrogenase (NADH) | H+ + NADH + Succinic semialdehyde ⇌ Gamma-hydroxybutyrate + NAD+ | cytosol | 1.1.1.61 | ECS88_4324 | -
Succinate-semialdehyde dehydrogenase (NAD) | H2O + NAD+ + Succinic semialdehyde → 2 H+ + NADH + Succinate | cytosol | 1.2.1.16, 1.2.1.24 | yneI [ECS88_1602] | -
Succinate-semialdehyde dehydrogenase (NADP) | H2O + NADP+ + Succinic semialdehyde → 2 H+ + NADPH + Succinate | cytosol | 1.2.1.79, 1.2.1.16 | gabD [ECS88_2925] or yneI [ECS88_1602] | -
Ornithine carbamoyltransferase | Carbamoyl phosphate + Ornithine ⇌ L-Citrulline + H+ + Phosphate | cytosol | 2.1.3.3 | argI [ECS88_4841] | -
Argininosuccinate synthase | L-Aspartate + ATP + L-Citrulline → AMP + N(omega)-(L-Arginino)succinate + H+ + Diphosphate | cytosol | 6.3.4.5 | argG [ECS88_3555] | -
Argininosuccinate lyase | N(omega)-(L-Arginino)succinate ⇌ L-Arginine + Fumarate | cytosol | 4.3.2.1 | argH [ECS88_4415] | -
Arginine decarboxylase | L-Arginine + H+ → Agmatine + CO2 | cytosol | 4.1.1.19 | adiA [ECS88_4619] | -
Agmatinase | Agmatine + H2O → Putrescine + Urea | cytosol | 3.5.3.11 | speB [ECS88_3219] | -
Arginine succinyltransferase | L-Arginine + Succinyl-CoA → CoA + H+ + N2-Succinyl-L-arginine | cytosol | 2.3.1.109 | astA [ECS88_1799] | -
Succinylarginine dihydrolase | 2 H2O + 2 H+ + N2-Succinyl-L-arginine → CO2 + 2 Ammonium + N2-Succinyl-L-ornithine | cytosol | 3.5.3.23 | astB [ECS88_1797] | -
Aminopeptidase (pro-gly) | H2O + L-Prolinylglycine → Glycine + L-Proline | cytosol | - | pepA [ECS88_4847] or pepD [ECS88_0272] or pepB [ECS88_2699] or pepN [ECS88_0960] | -
Arginine decarboxylase | L-Arginine + H+ → Agmatine + CO2 | periplasm | 4.1.1.19 | speA [ECS88_3221] | -
Carbamoyl-phosphate synthase (glutamine-hydrolysing) | 2 ATP + L-Glutamine + H2O + Bicarbonate → 2 ADP + Carbamoyl phosphate + L-Glutamate + 2 H+ + Phosphate | cytosol | 6.3.5.5 | carA [ECS88_0032] and carB [ECS88_0033] | -

Genes: gabT, ydcW, astC, argD, argB, argA, speD, argE, argC, speB, pepA, pepD, pepB, pepN, speE, adiA, speA, argH, argG, astA, carA, carB, ECS88_4324, proA, proB, gss, pfs, speC, argI, putA, proC, ygjG, astB, yneI, gabD, astE, astD, speG, tyrB

Subsystem: Arginine and Proline Metabolism